iSSON_1240: Transport; Inner Membrane
Organism: Shigella sonnei Ss046
8 reactions.

reaction | equation | compartment | EC | gene rule | PMID
Cyanate transport via proton symport (periplasm) | Cyanate [periplasm] + H+ [periplasm] => Cyanate [cytosol] + H+ [cytosol] | several | - | - | -
L-xylulose transport in via proton symport (periplasm) | H+ [periplasm] + L-Xylulose [periplasm] => H+ [cytosol] + L-Xylulose [cytosol] | several | - | - | -
D-allose transport via ABC system (periplasm) | D-Allose [periplasm] + ATP [cytosol] + H2O [cytosol] => ADP [cytosol] + D-Allose [cytosol] + H+ [cytosol] + Phosphate [cytosol] | several | - | - | -
Xanthosine transport via proton symport (periplasm) | H+ [periplasm] + Xanthosine [periplasm] <=> H+ [cytosol] + Xanthosine [cytosol] | several | - | - | -
Uridine transport in via proton symport (periplasm) | H+ [periplasm] + Uridine [periplasm] <=> H+ [cytosol] + Uridine [cytosol] | several | - | - | -
S-methylmethionine permease (periplasm) | H+ [periplasm] + S-Methyl-L-methionine [periplasm] => H+ [cytosol] + S-Methyl-L-methionine [cytosol] | several | - | - | -
Cytidine transport in via proton symport (periplasm) | Cytidine [periplasm] + H+ [periplasm] <=> Cytidine [cytosol] + H+ [cytosol] | several | - | - | -
Cytosine transport in via proton symport (periplasm) | Cytosine [periplasm] + H+ [periplasm] => Cytosine [cytosol] + H+ [cytosol] | several | - | - | -